Reaction: trans,trans-farnesyl-diphosphate:isopentenyl-diphosphate farnesyltranstransferase
KEGG reaction R02061

Equation
trans,trans-Farnesyl diphosphate + Isopentenyl diphosphate <=> Diphosphate + Geranylgeranyl diphosphate

Compounds
- Diphosphate (C00013, H4P2O7)
- Isopentenyl diphosphate (C00129, C5H12O7P2)
- Geranylgeranyl diphosphate (C00353, C20H36O7P2)
- trans,trans-Farnesyl diphosphate (C00448, C15H28O7P2)

Substrate-product pairs
- Isopentenyl diphosphate / Geranylgeranyl diphosphate (RC00279)

Pathways
- Terpenoid backbone biosynthesis (map00900)
- Metabolic pathways (map01100)
- Biosynthesis of secondary metabolites (map01110)

Modules
- C10-C20 isoprenoid biosynthesis, bacteria (M00364)
- C10-C20 isoprenoid biosynthesis, archaea (M00365)
- C10-C20 isoprenoid biosynthesis, plants (M00366)
- C10-C20 isoprenoid biosynthesis, non-plant eukaryotes (M00367)
- Cyclooctatin biosynthesis, dimethylallyl-PP + isopentenyl-PP => cyclooctatin (M00921)

Enzymes
- geranylgeranyl diphosphate synthase (EC 2.5.1.29)

Orthologs
- geranylgeranyl diphosphate synthase, type III (GGPS1, K00804): human GGPS1; budding yeast BTS1
- geranylgeranyl diphosphate synthase, type I (idsA, K13787)
- geranylgeranyl diphosphate synthase, type II (GGPS, K13789): Arabidopsis GGPS6, AT2G18620, GGPS4, GGPS2, AT3G14510, AT3G14530, GGPS3, AT3G20160, AT3G29430, AT3G32040, GGPS1, GGR

Cross-references
- RHEA: 17656
